TMPRSS2
Organism: Homo sapiens

Complexes listed under this subunit:
TMPRSS2 x4 [PDB; PDB:9u8g, PDB:9jd1, PDB:9jd0, PDB:8s0n, PDB:7y0f, PDB:7y0e, PDB:9e83, PDB:8hd8]